Kinetic measurements of one enzymatic reaction
Carica papaya: papain (EC 3.4.22.2), P00784. Source: Substrate specificity of barley cysteine endoproteases EP-A and EP-B (PMID 9576795).
  - forward direction
  values for wildtype, pH 6.5, 25.0 °C: kcat/Km(2-Aminobenzoyl-FRQQ-3-nitrotyrosine-D) 3.19e+05 M^-1 s^-1
Hordeum vulgare: Cysteine endopeptidases (EC 3.4.22). Source: Substrate specificity of barley cysteine endoproteases EP-A and EP-B (PMID 9576795).
  - forward direction

Reaction: H2O + 2-Aminobenzoyl-FRQQ-3-nitrotyrosine-D <-> QQ-3-nitrotyrosine-D + 2-Aminobenzoyl-FR (SABIO-RK)